Chordin family
Organism: Homo sapiens
Source: HGNC, mainclass

Members (5):
1. CHRD, CHRDL1, CHRDL2, VWC2, VWC2L